Possible Homo sapiens genes, matched automatically to the figure's text: PRKAA1, PRKAA2, PRKAB1, PRKAB2, PRKAG1, PRKAG2, PRKAG3, GPR27, AGER, MOK, NFKB1, MAPK1, MAPK3, MAPK11, MAPK12, MAPK13, MAPK14, MAPK8, MAPK9, MAPK10

Caption: Metabolic abnormalities decrease the level of AMPK, lead to overactivation of SREB-1, and increase the level of AGEs. Suppression of AMPK and overactivation of SREB-1 decreases fatty acid oxidation and increases lipid synthesis, leading to lipotoxicity and injury of tubular epithelial cells. Concurrently, AGEs bind with their receptor (RAGE), and this activates the MAPK and NF-κB pathways. The combined effects of these changes lead to accelerated progression of CKD
Paper: Role of Metabolic Abnormalities During the Progression of Chronic Kidney Disease and Preventive Strategies. Dongqing Zha, et al. Int J Med Sci. 2025;22(14). PMC12434826, F5
Pathway figure: Metabolic abnormalities decrease the level of AMPK, lead to overactivation of SREB-1, and increase the level of AGEs
